Pyruvate Metabolism in Escherichia coli str. K-12 substr. DH10B
Subsystem of iECDH10B_1368, a genome-scale metabolic model of Escherichia coli str. K-12 substr. DH10B. It holds 11 reactions and 36 genes.

1. Acetyl-CoA synthetase, EC 6.2.1.1
   Acetate + ATP + Coenzyme A → Acetyl-CoA + AMP + Diphosphate  (cytosol)
   Genes: acs

2. Acetaldehyde dehydrogenase (acetylating), EC 1.2.1.10
   Acetaldehyde + Coenzyme A + Nicotinamide adenine dinucleotide ⇌ Acetyl-CoA + H+ + Nicotinamide adenine dinucleotide - reduced  (cytosol)
   Genes: adhE

3. Pyruvate synthase
   Coenzyme A + 2 Flavodoxin semi oxidized + Pyruvate ⇌ Acetyl-CoA + CO2 + 2 Flavodoxin reduced + H+  (cytosol)
   Genes: (fldA and ydbK) or (fldB and ydbK)

4. Phosphotransacetylase, EC 2.3.1.8
   Acetyl-CoA + Phosphate ⇌ Acetyl phosphate + Coenzyme A  (cytosol)
   Genes: pta or eutI

5. Acetate kinase, EC 2.7.2.15, 2.7.2.1
   Acetate + ATP ⇌ Acetyl phosphate + ADP  (cytosol)
   Genes: tdcD or ackA or purT

6. Alcohol dehydrogenase (ethanol), EC 1.1.1.71, 1.1.1.1
   Ethanol + Nicotinamide adenine dinucleotide ⇌ Acetaldehyde + H+ + Nicotinamide adenine dinucleotide - reduced  (cytosol)
   Genes: adhP or adhE or frmA

7. D-lactate dehydrogenase, EC 1.1.1.28
   D-Lactate + Nicotinamide adenine dinucleotide ⇌ H+ + Nicotinamide adenine dinucleotide - reduced + Pyruvate  (cytosol)
   Genes: dld or ldhA

8. Pyruvate formate lyase, EC 2.3.1.54
   Coenzyme A + Pyruvate → Acetyl-CoA + Formate  (cytosol)
   Genes: (pflA and tdcE) or (pflD and pflC) or ((pflA and tdcE) and yfiD)

9. Formate-hydrogen lyase
   Formate + H+ → CO2 + Hydrogen  (cytosol)
   Genes: (fdhF and (hyfA and hyfB and hyfC and hyfD and hyfE and hyfF and hyfG and hyfH and hyfI and hyfJ)) or (fdhF and (hycG and hycF and hyfG and hycD and hycC and hycB)) Closed in the default model.

10. Pyruvate flavodoxin oxidoreductase, EC 1.2.7.-, 1.2.7.1
   Coenzyme A + Flavodoxin (oxidized) - obsolete + H+ + Pyruvate → Acetyl-CoA + CO2 + Flavodoxin (reduced) - obsolete  (cytosol)
   Genes: (fldA and ydbK) or (fldB and ydbK)

11. Oxaloacetate decarboxylase, EC 4.1.1.3, 1.1.1.38, 1.1.1.40
   H+ + Oxaloacetate → CO2 + Pyruvate  (cytosol)
   Genes: eda